Reaction: S-Adenosyl-L-methionine + Laricitrin <-> S-Adenosyl-L-homocysteine + Syringetin (SABIO-RK)
Pathways: Biosynthesis of secondary metabolites; Flavone and flavonol biosynthesis
KEGG Reaction: R06816